MNXR161481: Phospholipid: diacylglycerol acyltransferase (16:1(9Z)/16:0/20:5(5Z,8Z,11Z,14Z,17Z))

Reaction: 1,2-Diacyl-sn-glycerol(16:1(9Z)/16:0) + Phosphatidylethanolamine(22:6(4Z,7Z,10Z,13Z,16Z,19Z)/20:5(5Z,8Z,11Z,14Z,17Z)) = 1-22:6(4Z,7Z,10Z,13Z,16Z,19Z)-2-lysophosphatidylethanolamine + Triacylglycerol (16:1(9Z)/16:0/20:5(5Z,8Z,11Z,14Z,17Z))
Not balanced or not checked.

The same reaction in each source database:
- BiGG PLDAGAT_HDE_PALM_EPA_PE_15_c (Phospholipid: diacylglycerol acyltransferase (16:1(9Z)/16:0/20:5(5Z,8Z,11Z,14Z,17Z))): 1-22:6(4Z,7Z,10Z,13Z,16Z,19Z)-2-lysophosphatidylethanolamine + Triacylglycerol (16:1(9Z)/16:0/20:5(5Z,8Z,11Z,14Z,17Z)) = 1,2-Diacyl-sn-glycerol(16:1(9Z)/16:0) + Phosphatidylethanolamine(22:6(4Z,7Z,10Z,13Z,16Z,19Z)/20:5(5Z,8Z,11Z,14Z,17Z))
